Possible Homo sapiens genes, matched automatically to the figure's text: ROR2, FZD2, NXN

Caption: The establishment of WNT/PCP signaling is vital for vertebrate development. All Robinow syndrome associated genes result in proteins that play a role in WNT/PCP signaling, therefore, dysregulation of the WNT pathway in humans may be the cause of Robinow syndrome. ROR2 is a co-receptor of FZD2, which binds to extracellular ligand WNT5A, together they can activate the non-canonical WNT signaling, which is associated with planar cell polarity in drosophila and the equivalent convergent-extension movement during gastrulation in vertebrates (; Sokol, 2000; Yamanaka et al., 2002). DVLs are key downstream mediators of the WNT pathway and NXN was found to be a negative regulator of the WNT pathway. This model is adapted and revised from a previous version (). We removed a potential candidate gene RAC3 since the clinical phenotype of the patient who has a potentially pathogenic variant in RAC3 is more consistent with clinically distinct RAC3-related neurodevelopmental disorder (; ; ) than with DRS.
Paper: Novel pathogenic genomic variants leading to autosomal dominant and recessive Robinow syndrome. Chaofan. Zhang, et al. Am J Med Genet A. ;185(12):3593-3600. PMC8445516, F2
Pathway figure: Robinow syndrome-associated genes involved in the WNT/PCP pathway identified in human subjects
